Organism: Homo sapiens

Regulation collected from pathway and interaction resources:
SUMO1 (Small ubiquitin-related modifier 1) inhibits [this gene product] [HINT, HPRD, IntAct, Lit-BM-17, SPIKE; PMID 10961991, 11889051, 15959518, 16524884, 16763556, 17060459, 21284855, 20504299, 16189514]
CREBBP (Histone lysine acetyltransferase CREBBP) activates [this gene product] [BioGRID, HINT, HPRD, SPIKE; PMID 24748645, 11864601, 17060459, 28680062, 17129768]
UBE2I (SUMO-conjugating enzyme UBC9) inhibits [this gene product] [BioGRID, HINT, SPIKE; PMID 24753249, 17060459, 18691969, 18512959]
RAD23B (Lysine-specific demethylase RAD23B) activates [this gene product] [HPRD, SPIKE, Wang; PMID 12505994, 16713569]
CETN2+RAD23B+XPC complex activates [this gene product] [SPIKE; PMID 12505994]
CRBN+CUL4A+DDB1+RBX1 complex inhibits [this gene product] [SIGNOR; PMID 24962565]
DNMT3A (DNA (cytosine-5)-methyltransferase 3A) activates [this gene product] [SPIKE; PMID 17175537]
DTL (Denticleless protein homolog) inhibits [this gene product] [SIGNOR; PMID 24962565]
EP300 (Histone acetyltransferase p300) activates [this gene product] [HPRD, SPIKE; PMID 11864601]
Signalling regulators without a cited paper, each activates [this gene product]: APEX1 [Wang]
AR (Androgen receptor) regulates transcription of [this gene product] [HTRIdb; PMID 20610535]
DNMT3L (Inactive DNA (cytosine-5)-methyltransferase DNMT3L) represses transcription of [this gene product] [TRRUST; PMID 20428781]
ESR2 (Estrogen receptor beta) induces transcription of [this gene product] [HTRI, HTRIdb, DoRothEA confidence D; PMID 20034404]
hsa-miR-29a-3p targets the mRNA of [this gene product] [miRTarBase; PMID 23820384, 23857059]
hsa-miR-29c targets the mRNA of [this gene product] [miR2Disease, miRTarBase, miRecords; PMID 18390668, 23857059]
hsa-miR-125b targets the mRNA of [this gene product] [miRecords; PMID 21935352]
hsa-miR-26a-5p targets the mRNA of [this gene product] [miRTarBase; PMID 24114270]
hsa-miR-29b targets the mRNA of [this gene product] [miRTarBase; PMID 23857059]
Binding partners, no direction known: DDX39B [HPRD, SPIKE; PMID 14667819, 17145710]; PML [HPRD, SPIKE; PMID 15569683, 16189514]; SKIL [HPRD, SPIKE; PMID 15231748]; SMAD4 [HPRD, SPIKE; PMID 15231748]; SNIP1 [HPRD, SPIKE; PMID 15231748]; SUMO2 [HINT, HPRD, Lit-BM-17; PMID 16524884, 16626738, 19394292, 11889051, 16620772]; SUMO3 [HPRD, Lit-BM-17; PMID 16620772, 11889051]; [this gene product] [DIP, HINT, HPRD; PMID 18587051, 22327402, 22573813, 14667819]; THRA [HPRD, SPIKE; PMID 12874288, 16189514]; XPC [HPRD, Lit-BM-17; PMID 12505994]

Intercellular roles and location: intracellular

Target: TDG
Identifier: Q13569
Protein name: G/T mismatch-specific thymine DNA glycosylase